Organism: Homo sapiens
Source: CORUM
Cell line: COS-1 cells
Purification: two hybrid; coimmunoprecipitation; gst pull down; chromatin immunoprecipitation assay
Reference: PMID 16724108

Subunits (2):
- AR (androgen receptor): Androgen receptor
- CTDSP2 (CTD small phosphatase 2): Carboxy-terminal domain RNA polymerase II polypeptide A small phosphatase 2

Complex: AR-CTDSP2 complex
CTDSP2 (SCP2) and two other family members, CTDSP1 (SCP1) and CTDSPL (SCP3), attenuate androgen receptor (AR) transcriptional activity and are recruited in an androgen- and AR-dependent fashion onto the promoter of an AR-target gene. Silencing of CTDSP2 increases androgen-dependent transcription and augments AR loading to target gene promoter and enhancer.
Synonyms: AR-SCP2 complex
Functions: nucleus; regulation of DNA-templated transcription; response to testosterone; cellular response to steroid hormone stimulus
Drugs: Using luciferase reporter gene experiments in LNCaP cells, it was shown that testosterone increases the activity of the AR-CTDSP2 complex (PMID: 16724108). However, CTDSP2 is a repressor of AR transactivation activity.
